Regulated entity: ECM1
Type: protein
Organism: Homo sapiens
Identifier: Q16610
Protein name: Extracellular matrix protein 1

Curated causal relations that act on it:
- TFAP2A (Transcription factor AP-2-alpha) increases the expression of ECM1 by transcriptional regulation (indirect).
  Evidence (PMID 17187826; Homo sapiens): Comparative cDNA microarray hybridization identified a set of genes induced by overexpression of AP2alpha and AP2gamma in HMECs. The up-regulation of cellular retinoic acid-binding protein 2 (CRABPII), EST-1, and ECM1 was induced by overexpression of AP2alpha, AP2gamma, or a chimeric AP2 factor in which the activation domain of AP2alpha was replaced by the activation domain of herpesvirus VP16.
- TFAP2C (Transcription factor AP-2 gamma) increases the expression of ECM1 by transcriptional regulation (indirect).
  Evidence (PMID 17187826; Homo sapiens, HMEC-1 cell): Comparative cDNA microarray hybridization identified a set of genes induced by overexpression of AP2alpha and AP2gamma in HMECs. The up-regulation of cellular retinoic acid-binding protein 2 (CRABPII), EST-1, and ECM1 was induced by overexpression of AP2alpha, AP2gamma, or a chimeric AP2 factor in which the activation domain of AP2alpha was replaced by the activation domain of herpesvirus VP16.